# MT-CO1

Organism: Bos taurus
Source: PhosphoSitePlus regulatory sites

Modified sites with a known effect (1):
- Y304 phosphorylation: MDVDTRAyFTSATMI | domain COX1; TM | function: enzymatic activity, inhibited | process: signaling pathway regulation | note: regualtion of electron transport chain | PMID 15557277; 18534980; 21771582

Protein type: EC 1.9.3.1; Energy Metabolism - oxidative phosphorylation; Membrane protein, integral; Membrane protein, multi-pass; Mitochondrial; Oxidoreductase
UniProt: P00396
